Compound: Alangimarine
KEGG compound C09329

## Properties
* Formula: C19H16N2O3
* Exact mass: 320.1161
* Mol weight: 320.34

## Cross-references
* CAS: 77156-16-2
* PubChem: 11520
* KNApSAcK: C00001797
* NIKKAJI: J866.416A
